L-serine biosynthesis in Synechocystis sp. (strain ATCC 27184 / PCC 6803 / Kazusa)

Class: Amino-acid biosynthesis

Sub-pathway: L-serine from 3-phospho-D-glycerate
Step 1 of 3: D-3-phosphoglycerate dehydrogenase, gene serA (sll1908), UniProt P73821, EC 1.1.1.95, 1.1.1.399
  (2R)-3-phosphoglycerate + NAD(+) = 3-phosphooxypyruvate + NADH + H(+) [RHEA:12641]
  (R)-2-hydroxyglutarate + NAD(+) = 2-oxoglutarate + NADH + H(+) [RHEA:49612]
